Arachidonate epoxygenase / epoxide hydrolase
Mus musculus pathway, WikiPathways WP1250
This pathway was inferred from Homo sapiens pathway WP678(r30254)] with a 54% conversion rate.
Classified as: arachidonic acid metabolic pathway

Fatty Acid Epoxygenase

The cytochrome P450-dependent formation of polyunsaturated fatty acid epoxides is an important biochemical pathway creating mediators of inflammation and blood pressure regulation.  Once formed these compounds can be incorperated into phospholipid membrance, and released by the action of phospholipase A2.  The epoxides of arachidonic acid, i.e. the epoxyeicosatrieneoic acid or EETs, are putative endothelial derived hyperpolarization factors which increase the open state probability of Ca++ sensitive K+ channels, leading to vasodilation in arteriolar beds.  The 11(12)-EET in particular appears to have potent functions in vasodilation, and are inhibitors of NFKb dependent inflammatory signalling, and PAI-1 activity.  The 5(6)-EET appears unique, in that its metabolic transformation through cyclooxygenase activities produces potent vasoconstrictors.  With the exception of the 5(6)-EET, these epoxy fatty acids are good substrates for the soluble epoxide hydrolase.  Hydrolytic tranformation to vicinal diols eliminates vasoactive actions, however these vicinal diols have been reported to have other biological activites, including PPAR-alpha activation.  Recent development of inhibitors of the soluble epoxide hydrolase are proving to have potent anti-inflammatory, anti-hypertensive, and anti-nociceptive properties.  Reports of enzyme catalyzed glutathione-conjugates of the epoxy fatty acids have been reported, but the activity and relavance of these potential metabolic products are unknown to date.

Steps of the pathway (the order is not curated; it follows the arrows of the diagram):
1. Arachidonic acid -> (14(15)-EpETrE, 8(9)-EpETrE, 5(6)-EpETrE, 11(12)-EpETrE) (with (CYP2C9, CYP2C8, CYP2J2))
2. (14(15)-EpETrE, 8(9)-EpETrE, 5(6)-EpETrE, 11(12)-EpETrE) -> Glutathionyl-HETrEs (with GST3)
3. (14(15)-EpETrE, 8(9)-EpETrE, 5(6)-EpETrE, 11(12)-EpETrE) -> Phosphotidyl-EpETrEs (with Catalyst)
4. 5(6)-EpETrE -> 5(6)-Epoxy-PGE1 (with Cox5a)
5. 5(6)-EpETrE -> 5,6-DiHETrE (with Ephx2)
6. 5,6-DiHETrE -> 5,6-DiH-PGF1a (with Cox8a)
7. 11(12)-EpETrE -> 11,12-DiHETrE (with Ephx2)
8. 8(9)-EpETrE -> 8,9-DiHETrE (with Ephx2)
9. 14(15)-EpETrE -> 14,15-DiHETrE (with Ephx2)

Gene products (3): Ephx2, Cox5a, Cox8a

Small molecules: Glutathionyl-HETrEs, 5,6-DiH-PGF1a, Phosphotidyl-EpETrEs, 11,12-DiHETrE, 14(15)-EpETrE, 5(6)-Epoxy-PGE1, 5,6-DiHETrE, 8(9)-EpETrE, 5(6)-EpETrE, 11(12)-EpETrE, 8,9-DiHETrE, 14,15-DiHETrE, Arachidonic acid

Diagram labels: Product
Notes on components:
- Ephx2: 5(6)-EpETrE is a poor sEH substrate
Literature for components:
- CYP2C9: PMID 16258029, 16179585
- 5,6-DiH-PGF1a: PMID 6548162
- Ephx2: PMID 15748653
- Ephx2: PMID 15748653, 17164131
- 14(15)-EpETrE: PMID 3977905
- 5(6)-Epoxy-PGE1: PMID 3977905, 6548162, 16179585, 17494091
- CYP2C8: PMID 16258029
- GST3: PMID 16399376
- CYP2J2: PMID 18216721, 16258029
References:
- Larsen BT et al. (2006) Epoxyeicosatrienoic and dihydroxyeicosatrienoic acids dilate human coronary arterioles via BK(Ca) channels: implications for soluble epoxide hydrolase inhibition. Am J Physiol Heart Circ Physiol. PMID 16258029
- Newman JW et al. (2005) Epoxide hydrolases: their roles and interactions with lipid metabolism. Prog Lipid Res. PMID 15748653
- Zhang L et al. (2008) Genetic variation in cytochrome P450 2J2 and soluble epoxide hydrolase and risk of ischemic stroke in a Chinese population. Pharmacogenet Genomics. PMID 18216721
- Spearman ME et al. (1985) Novel glutathione conjugates formed from epoxyeicosatrienoic acids (EETs). Arch Biochem Biophys. PMID 4051502
- Nüsing RM et al. (2007) Epoxyeicosatrienoic acids affect electrolyte transport in renal tubular epithelial cells: dependence on cyclooxygenase and cell polarity. Am J Physiol Renal Physiol. PMID 17494091
- Oliw EH et al. (1985) On the metabolism of epoxyeicosatrienoic acids by ram seminal vesicles: isolation of 5(6)epoxy-prostaglandin F1 alpha. Biochem Biophys Res Commun. PMID 3977905
- Sacerdoti D et al. (2003) Role of cytochrome P450-dependent arachidonic acid metabolites in liver physiology and pathophysiology. Prostaglandins Other Lipid Mediat. PMID 14626496
- Vriens J et al. (2005) Modulation of the Ca2 permeable cation channel TRPV4 by cytochrome P450 epoxygenases in vascular endothelium. Circ Res. PMID 16179585
- Spector AA et al. (2004) Epoxyeicosatrienoic acids (EETs): metabolism and biochemical function. Prog Lipid Res. PMID 14636671
- Carroll MA et al. (1988) Novel renal arachidonate metabolites. Am J Med Sci. PMID 2834948
- Harder DR et al. (2000) Molecular mechanisms controlling nutritive blood flow: role of cytochrome P450 enzymes. Acta Physiol Scand. PMID 10759591
- Morisseau C et al. (2008) Gerry Brooks and epoxide hydrolases: four decades to a pharmaceutical. Pest Manag Sci. PMID 18383502
- Mannervik B et al. (2005) Nomenclature for mammalian soluble glutathione transferases. Methods Enzymol. PMID 16399376
- Oliw EH (1984) Biosynthesis of 5,6-dihydroxyprostaglandin E1 and F1 alpha from 5,6-dihydroxyeicosatrienoic acid by ram seminal vesicles. Biochim Biophys Acta. PMID 6548162
- Sarkis A et al. (2004) Role of cytochrome P450 metabolites of arachidonic acid in hypertension. Curr Drug Metab. PMID 15180494
- Inceoglu B et al. (2007) Soluble epoxide hydrolase inhibition reveals novel biological functions of epoxyeicosatrienoic acids (EETs). Prostaglandins Other Lipid Mediat. PMID 17164131
- Larsen BT et al. (2008) Hydrogen peroxide inhibits cytochrome p450 epoxygenases: interaction between two endothelium-derived hyperpolarizing factors. Circ Res. PMID 17975109
- Capdevila JH et al. (1987) A novel pool of rat liver inositol and ethanolamine phospholipids contains epoxyeicosatrienoic acids (EETs). Biochem Biophys Res Commun. PMID 3619897